Reaction: 5-Deoxyleucopelargonidin <=> Garbanzol
KEGG reaction R08000

[Equation]
5-Deoxyleucopelargonidin <=> Garbanzol

[Compounds]
Garbanzol (C09751, C15H12O5)
5-Deoxyleucopelargonidin (C16415, C15H14O5)

[Substrate-product pairs]
Garbanzol / 5-Deoxyleucopelargonidin (RC00235)

[Pathways]
Flavonoid biosynthesis (map00941)
